Reaction: DIPEPTIDES + Peptides = Oligopeptide + H2O
Not balanced or not checked.
Compounds:
- DIPEPTIDES (MNXM511494; seedM:cpd26871), C4H6N2O3*2, charge 0, SMILES [*]C([NH3+])C(=O)NC([*])C(=O)[O-]
- Peptides (MNXM588971; seedM:cpd27839), *, charge 0, SMILES [*]
- Oligopeptide (MNXM96973; keggC:C00098), C4H6N2O3*2, charge 0, SMILES [*]C(N)C(=O)NC([*])C(=O)O
- H2O (WATER; mnx:WATER), H2O, charge 0, SMILES [H]O[H]

The same reaction in each source database:
- ModelSEED: H2O + OLIGOPEPTIDES = DIPEPTIDES + Peptides

Names: peptidyl-dipeptidase Dcp; 3.4.15.5-RXN.c; dipeptidyl carboxypeptidase; dipeptidyl carboxypeptidase (Dcp); 3.4.15.5-RXN.p
EC numbers: 3.4.15.5 (peptidyl-dipeptidase Dcp)
Source identifiers: ModelSEED rxn18054, ModelSEED rxn18057
MetaNetX MNXR174418
